Automatic matches of the figure's words to Homo sapiens gene names (unchecked): CDC42

Caption: Schematic depiction of the proposed function of the Cdc42-Ste50-RA domain and Ste11-Ste50-SAM domain interactions in filamentous growth and HOG pathway signaling. See text for further explanation.
Paper: The RA Domain of Ste50 Adaptor Protein Is Required for Delivery of Ste11 to the Plasma Membrane in the Filamentous Growth Signaling Pathway of the Yeast Saccharomyces cerevisiae . Dagmar M. Truckses, et al. Mol Cell Biol. 2006 Feb;26(3):912-928. PMC1347046, F9
Pathway figure: Schematic depiction of the proposed function of the Cdc42-Ste50-RA domain and Ste11-Ste50-SAM domain interactions in filamentous growth and HOG pathway signaling
